Coenzyme F0 biosynthesis in Methanococcus maripaludis (strain C5 / ATCC BAA-1333)

Class: Cofactor biosynthesis

Member: 7,8-didemethyl-8-hydroxy-5-deazariboflavin synthase, gene cofG (MmarC5_0684), UniProt A4FXR1, EC 4.3.1.32
  5-amino-5-(4-hydroxybenzyl)-6-(D-ribitylimino)-5,6-dihydrouracil + S-adenosyl-L-methionine = 7,8-didemethyl-8-hydroxy-5-deazariboflavin + 5'-deoxyadenosine + L-methionine + NH4(+) + H(+) [RHEA:55204]
  Cofactors: [4Fe-4S] cluster
  Function: Catalyzes the radical-mediated synthesis of 7,8-didemethyl-8-hydroxy-5-deazariboflavin from 5-amino-5-(4-hydroxybenzyl)-6-(D-ribitylimino)-5,6-dihydrouracil.
  Evidence for the pathway: by sequence model
Member: 5-amino-6-(D-ribitylamino)uracil--L-tyrosine 4-hydroxyphenyl transferase, gene cofH (MmarC5_1621), UniProt A4G0D4, EC 2.5.1.147
  5-amino-6-(D-ribitylamino)uracil + L-tyrosine + S-adenosyl-L-methionine = 5-amino-5-(4-hydroxybenzyl)-6-(D-ribitylimino)-5,6-dihydrouracil + 2-iminoacetate + 5'-deoxyadenosine + L-methionine + H(+) [RHEA:55200]
  Cofactors: [4Fe-4S] cluster
  Evidence for the pathway: by sequence model
